Organism: Streptococcus suis 05ZYH33
Source: RegPrecise 3
Regulator type: Transcription factor
Regulation mode: repressor
Size: 12 genes in 4 operons
Method: comparative genomics reconstruction; positions are relative to the first gene's start codon

Regulated operons:
- purC-purL-purF-purM-purN-purN-purH. Site: AAAGGCGAACATT at -16 (score 4.8). Genes: purC (SSU05_0026): Phosphoribosylaminoimidazole-succinocarboxamide synthase (EC 6.3.2.6); purL (SSU05_0027): Phosphoribosylformylglycinamidine synthase, synthetase subunit (EC 6.3.5.3) / Phosphoribosylformylglycinamidine synthase, glutamine amidotransferase subunit (EC 6.3.5.3); purF (SSU05_0028): Amidophosphoribosyltransferase (EC 2.4.2.14); purM (SSU05_0029): Phosphoribosylformylglycinamidine cyclo-ligase (EC 6.3.3.1); purN (SSU05_0030): Phosphoribosylglycinamide formyltransferase (EC 2.1.2.2); purN (SSU05_0031): Phosphoribosylglycinamide formyltransferase (EC 2.1.2.2); purH (SSU05_0032): IMP cyclohydrolase (EC 3.5.4.10) / Phosphoribosylaminoimidazolecarboxamide formyltransferase (EC 2.1.2.3).
- guaC. Site: AATTCTGAACATT at -87 (score 4.3). Genes: guaC (SSU05_0815): GMP reductase (EC 1.7.1.7).
- fhs. Site: AATTCCGTACGTT at -97 (score 4.1). Genes: fhs (SSU05_0690): Formate--tetrahydrofolate ligase (EC 6.3.4.3).
- purD-purE-purK. Site: ATTCCCGAACATT at -88 (score 4.5). Genes: purD (SSU05_0033): Phosphoribosylamine--glycine ligase (EC 6.3.4.13); purE (SSU05_0034): Phosphoribosylaminoimidazole carboxylase catalytic subunit (EC 4.1.1.21); purK (SSU05_0035): Phosphoribosylaminoimidazole carboxylase ATPase subunit (EC 4.1.1.21).

Regulon: PurR regulon
Biological process: Purine metabolism
Effector: 5-phosphoribosyl 1-pyrophosphate
Regulator family: PurR
Regulator locus tag: SSU05_1988
Regulog: PurR - Streptococcaceae
